# Alcoholic Intoxication
Organism: Homo sapiens
Source: DisGeNet, disease

Members (32):
ADH1B, ADH1C, AKR1A1, ALDH1A1, ALDH2, BCHE, BDNF, CD19, CHAT, COX8A, CXCL8, DRD4, EIF4A2, FYN, GABRA1, GRIK1, HSPA4, IL18, LBP, MPO, MTHFR, MTR, NR3C1, OPRM1, PER2, PON1, RELA, REN, SLC6A4, SOD2, ST6GAL1, TP53